# Photosystem II

Organism: Arabidopsis thaliana

## Reactions catalysed
2 Water => Oxygen + 4 Hydrogen Ion + 4 Electron
4 Electron + 2 plastoquinone + 4 Hydrogen Ion => 2 plastoquinol

## Subunits
photosystem II protein D1 (psbA, UniProt P83755), EC 1.10.3.9. Photosystem II protein D1 forms a heterodimer with protein D2. The heterodimer, known as the reaction center, binds P680, the primary electron donor of PSII, as well as several subsequent electron acceptors.
photosystem II protein D2 (psbD, UniProt P56761), EC 1.10.3.9. Photosystem II protein D2 forms a heterodimer with protein D1. The heterodimer, known as the reaction center, binds P680, the primary electron donor of PSII, as well as several subsequent electron acceptors.
photosystem II CP43 chlorophyll apoprotein (psbC, UniProt P56778). Photosystem II CP43 chlorophyll apoprotein binds chlorophyll and helps catalyze the primary light-induced photochemical processes of PSII (Uniprot ID: P56778).
photosystem II CP47 chlorophyll apoprotein (psbB, UniProt P56777). Photosystem II CP47 chlorophyll apoprotein binds chlorophyll and helps catalyze the primary light-induced photochemical processes of PSII (Uniprot ID: P56777)
photosystem II cytochrome b559 subunit alpha (psbE, UniProt P56779). Photosystem II cytochrome b559 subunit alpha is tightly associated with the reaction center of PSII (Uniprot ID: P56779). It forms a heterodimer with cytochrome b559 subunit beta.
photosystem II cytochrome b559 subunit beta (psbF, UniProt P62095). Photosystem II cytochrome b559 subunit beta which forms a heterodimer with cytochrome b559 subunit alpha.
photosystem II reaction center protein L (psbL, UniProt P60129). Photosystem II reaction center protein L is a component of the PSII core complex, required for correct PSII assembly and/or dimerization.
photosystem II reaction center protein J (psbJ, UniProt P56781). Photosystem II reaction center protein J is a component of the PSII core complex.
photosystem II reaction center protein K (psbK, UniProt P56782). Photosystem II reaction center protein K is a component of the PSII core complex.
photosystem II reaction center protein M (psbM, UniProt P62109). Photosystem II reaction center protein M is a component of the PSII core complex.
photosystem II reaction center protein H (psbH, UniProt P56780). Photosystem II reaction center protein H is a component of the PSII core complex, required for correct PSII assembly and/or dimerization.
photosystem II reaction center protein I (psbI, UniProt P62100). Photosystem II reaction center protein I is a component of the PSII core complex, required for correct PSII assembly and/or dimerization.
photosystem II oxygen-evolving enhancer protein 1 (psbO1, UniProt P23321). Photosystem II oxygen-evolving enhancer protein is part of the oxygen-evolving complex (OEC), the catalytic center for water oxidation, bound to PSII core proteins. Specifically, it is the OEC's largest subunit and stabilizes the manganese cluster (the primary site of water splitting). It also regulates both dephosphorylation and turnover of the PSII reaction center D1 protein (Uniprot ID: P23321). It is encoded by two different genes (psbO1, psbO2.
photosystem II oxygen-evolving enhancer protein 2 (psbP1, UniProt Q42029). Photosystem II oxygen-evolving enhancer protein 2 is potentially involved in PSII regulation. It is encoded by two different genes (psbP1, psbP1).
photosystem II oxygen-evolving enhancer protein 3 (psbQ1, UniProt Q9XFT3). Photosystem II oxygen-evolving enhancer protein 3 is required for photosystem II assembly/stability and photoautotrophic growth under low light conditions (Uniprot ID: Q9XFT3). In Arabidopsis thaliana, it is encoded by 2 different genes (psbQ1, psbQ2).
photosystem II 10kDa protein (psbR, UniProt P27202). Photosystem II 10kDa protein is associated with the oxygen-evolving complex of photosystem II (Uniprot ID: P27202).
photosystem II 22kDa protein (psbS, UniProt Q9XF91). Photosystem II 22kDa protein plays an important role in non-photochemical quenching which provides protection against photo-oxidative damage. This process involves maintaining the balance between dissipation and utilization of light energy to minimize generation of oxidizing molecules (Uniprot ID: Q9XF91).
photosystem II PsbT protein (psbT, UniProt P61839). Photosystem II PsbT protein is involved with PSII dimerization.
photosystem II PsbW protein (PSBW, UniProt Q39194). Photosystem II PsbW protein is part of the core PSII reaction center and is involved with stabilizing the PSII dimer.
photosystem II PsbY protein (PSBY). Photosystem II PsbY protein is a component of the PSII core complex responsible for manganese-binding and L-arginine metabolizing.
photosystem II PsbZ protein (psbZ). Photosystem II PsbZ protein mediates the interaction between the PSII core and the light-harvesting antenna.
photosystem II Psb27 protein (PSB27, UniProt Q9LR64). Photosystem II Psb27 protein is involved with photodamage repair.
photosystem II 13kDa protein (PSB28, UniProt Q8W0Y8). Photosystem II 13kDa protein is a component of the PSII core complex.
photosystem II PsbP domain-containing protein 1 (PPD1, UniProt O23403). The PsbP family of proteins are part of the oxygen evolving complex (OEC) bound to the catalytic center for water oxidation, bound to PSII core proteins. In Arabidopsis thaliana, there are seven proteins in the PsbP family (PPD1, PPD2, PPD3, PPD4, PPD5, PPD6, PPD7)
photosystem II inner membrane protein ALBINO3 (psbX, UniProt Q8LBP4). Photosystem II inner membrane protein ALBINO3 is responsible for inserting certain light-harvesting chlorophyll-binding proteins into the thylakoid membrane.